# Lipi, lipase, member I (Rattus norvegicus)

Lipid-related gene in the LIPID MAPS Proteome Database (LMP013025). Gene ID 288322. UniProt D3ZMG4.

Synonyms: Liph;
Alternate names: lipase member I; lipase I; lipase, member H;
Map Location: 11p11
Similarity: Belongs to the AB hydrolase superfamily. Lipase family
GO function: heparin binding (IEA); phospholipase activity (IEA)
GO process: lipid catabolic process (IEA)
GO component: extracellular space (IEA); plasma membrane (IEA)
Domains: Alpha/Beta hydrolase fold; Lipase, N-terminal; Lipoprotein_lipase_LIPH; Triacylglycerol lipase family